thiol oxidase
Rhea reaction RHEA:17357

Enzyme classification: EC 1.8.3.2, thiol oxidase
Equation: 2 R'C(R)SH + O2 = R'C(R)S-S(R)CR' + H2O2
Left side:
- 2 x R'C(R)SH: CHEBI:16520; formula CH2SR2, charge 0; SMILES *C(*)S
- O2 [dioxygen]: CHEBI:15379; formula O2, charge 0; SMILES O=O
Right side:
- R'C(R)S-S(R)CR': CHEBI:17412; formula C2H2S2R4, charge 0; SMILES *C(*)SSC(*)*
- H2O2 [hydrogen peroxide]: CHEBI:16240; formula H2O2, charge 0; SMILES OO
Reaction SMILES (left to right): *C(*)S.*C(*)S.O=O>>*C(*)SSC(*)*.[H]OO[H]
Status: approved, chemically balanced.
Gene Ontology function: GO:0016972 thiol oxidase activity
Cross-references: MetaCyc THIOL-OXIDASE-RXN; KEGG R00057
General form of 2 reaction(s):
- 2 glutathione + O2 = glutathione disulfide + H2O2 (RHEA:24112)
- [protein]-dithiol + O2 = [protein]-disulfide + H2O2 (RHEA:59116)

Enzymes curated in Swiss-Prot (57 proteins, 35 organisms):
- African swine fever virus (strain Badajoz 1971 Vero-adapted) (Ba71V) (ASFV): Ba71V-073, FAD-linked sulfhydryl oxidase (Q65163; experimental; PMID:16537584)
- Arabidopsis thaliana (Mouse-ear cress): AERO2, Endoplasmic reticulum oxidoreductin-2 (Q7X9I4; physiological direction left-to-right; by similarity); ERV1, FAD-linked sulfhydryl oxidase ERV1 (Q8GXX0; physiological direction left-to-right; experimental; PMID:14996837, PMID:16893552); QSOX1, Sulfhydryl oxidase 1 (Q8W4J3; physiological direction left-to-right; curator inference; PMID:17568770); AERO1, Endoplasmic reticulum oxidoreductin-1 (Q9C7S7; physiological direction left-to-right; by similarity); QSOX2, Sulfhydryl oxidase 2 (Q9ZU40)
- Homo sapiens (Human): QSOX1, Sulfhydryl oxidase 1 (O00391; experimental; PMID:18393449, PMID:22801504, PMID:23704371, PMID:23867277, PMID:26819240, PMID:29757379, PMID:30367560); GFER, FAD-linked sulfhydryl oxidase ALR (P55789; physiological direction left-to-right; experimental; PMID:20593814, PMID:22224850); QSOX2, Sulfhydryl oxidase 2 (Q6ZRP7; by similarity); ERO1B, ERO1-like protein beta (Q86YB8; physiological direction left-to-right; experimental; PMID:11707400, PMID:21091435); ERO1A, ERO1-like protein alpha (Q96HE7; physiological direction left-to-right; experimental; PMID:11707400, PMID:29858230)
- Mus musculus (Mouse): Gfer, FAD-linked sulfhydryl oxidase ALR (P56213; physiological direction left-to-right; by similarity); Qsox2, Sulfhydryl oxidase 2 (Q3TMX7; by similarity); Qsox1, Sulfhydryl oxidase 1 (Q8BND5; experimental; PMID:26819240); Ero1a, ERO1-like protein alpha (Q8R180; physiological direction left-to-right; experimental; PMID:20308425); Ero1b, ERO1-like protein beta (Q8R2E9; physiological direction left-to-right; experimental; PMID:20308425)
- Rattus norvegicus (Rat): Gfer, FAD-linked sulfhydryl oxidase ALR (Q63042; physiological direction left-to-right; by similarity); Qsox1, Sulfhydryl oxidase 1 (Q6IUU3; experimental; PMID:11278790, PMID:26819240); Ero1a, ERO1-like protein alpha (Q8R4A1; physiological direction left-to-right; by similarity)
- Saccharomyces cerevisiae (strain ATCC 204508 / S288c) (Baker's yeast): ERV1, Mitochondrial FAD-linked sulfhydryl oxidase ERV1 (P27882; physiological direction left-to-right; experimental; PMID:12654008); ERO1, Endoplasmic oxidoreductin-1 (Q03103; physiological direction left-to-right; experimental; PMID:10982384, PMID:17448992); ERV2, FAD-linked sulfhydryl oxidase ERV2 (Q12284; physiological direction left-to-right; experimental; PMID:11313344)
- Acanthamoeba polyphaga mimivirus (APMV): MIMI_R596, Probable FAD-linked sulfhydryl oxidase R596 (Q5UP54); MIMI_R368, Probable FAD-linked sulfhydryl oxidase R368 (Q5UQV6)
- African swine fever virus (isolate Pig/Kenya/KEN-50/1950) (ASFV): Ken-085, FAD-linked sulfhydryl oxidase (P0C8G8)
- African swine fever virus (isolate Tick/Malawi/Lil 20-1/1983) (ASFV): Mal-081, FAD-linked sulfhydryl oxidase (Q9JFM9; by similarity)
- African swine fever virus (isolate Warthog/Namibia/Wart80/1980) (ASFV): War-083, FAD-linked sulfhydryl oxidase (P0C8G9; by similarity)
- Autographa californica nuclear polyhedrosis virus (AcMNPV): P33, FAD-linked sulfhydryl oxidase (P41480)
- Bos taurus (Bovine): ERO1A, ERO1-like protein alpha (A5PJN2; physiological direction left-to-right; by similarity)
- Caenorhabditis elegans: ero-1, Endoplasmic reticulum oxidoreductin-1 (Q7YTU4; physiological direction left-to-right; by similarity)
- Cavia porcellus (Guinea pig): QSOX1, Sulfhydryl oxidase 1 (O08841; by similarity)
- Danio rerio (Zebrafish) (Brachydanio rerio): ero1a, ERO1-like protein alpha (Q7T3D1; physiological direction left-to-right; by similarity)
- Drosophila melanogaster (Fruit fly): Ero1L, Ero1-like protein (Q9V3A6; physiological direction left-to-right; by similarity)
- Eremothecium gossypii (strain ATCC 10895 / CBS 109.51 / FGSC 9923 / NRRL Y-1056) (Yeast) (Ashbya gossypii): ERO1, Endoplasmic reticulum oxidoreductin-1 (Q75BB5; physiological direction left-to-right; by similarity)
- Fowlpox virus (strain NVSL) (FPV): FPV093, Probable FAD-linked sulfhydryl oxidase FPV093 (Q9J5C7)
- Frog virus 3 (isolate Goorha) (FV-3): FV3-088R, Putative FAD-linked sulfhydryl oxidase 088R (Q6GZN7)
- Gallus gallus (Chicken): QSOX1, Sulfhydryl oxidase 1 (Q8JGM4; by similarity)
- Invertebrate iridescent virus 3 (IIV-3) (Mosquito iridescent virus): IIV3-096R, Putative FAD-linked sulfhydryl oxidase 096R (Q196W4)
- Invertebrate iridescent virus 6 (IIV-6) (Chilo iridescent virus): IIV6-347L, Putative FAD-linked sulfhydryl oxidase 347L (Q91FH7)
- Kluyveromyces lactis (strain ATCC 8585 / CBS 2359 / DSM 70799 / NBRC 1267 / NRRL Y-1140 / WM37) (Yeast) (Candida sphaerica): ERO1, Endoplasmic reticulum oxidoreductin-1 (Q8NIP5; physiological direction left-to-right; by similarity)
- Monkeypox virus (MPXV): OPG072, Probable FAD-linked sulfhydryl oxidase OPG072 (A0A7H0DN45; by similarity)
- Neurospora crassa (strain ATCC 24698 / 74-OR23-1A / CBS 708.71 / DSM 1257 / FGSC 987): ero-1, Endoplasmic reticulum oxidoreductin-1 (Q7SEY9; physiological direction left-to-right; by similarity)
- Oryza sativa subsp. japonica (Rice): ERV1, FAD-linked sulfhydryl oxidase ERV1 (Q10Q80; physiological direction left-to-right; by similarity); QSOX1, Sulfhydryl oxidase 1 (Q6AUC6)
- Pongo abelii (Sumatran orangutan) (Pongo pygmaeus abelii): QSOX1, Sulfhydryl oxidase 1 (H2N4I1; by similarity)
- Schizosaccharomyces pombe (strain 972 / ATCC 24843) (Fission yeast): erv1, Mitochondrial FAD-linked sulfhydryl oxidase erv1 (O14144; physiological direction left-to-right; by similarity); ero11, ERO1-like protein 1 (O74401; physiological direction left-to-right; by similarity); ero12, ERO1-like protein 2 (Q9Y7P1; physiological direction left-to-right; by similarity); erv2, FAD-linked sulfhydryl oxidase erv2 (Q9Y806; physiological direction left-to-right; by similarity)
- Sus scrofa (Pig): ERO1A, ERO1-like protein alpha (B6CVD7; physiological direction left-to-right; by similarity)
- Vaccinia virus (strain Copenhagen) (VACV): OPG072, Probable FAD-linked sulfhydryl oxidase OPG072 (P21050; by similarity)
- Vaccinia virus (strain Western Reserve) (VACV) (Vaccinia virus (strain WR)): OPG072, Probable FAD-linked sulfhydryl oxidase OPG072 (P23373)
- Variola virus: OPG072, Probable FAD-linked sulfhydryl oxidase OPG072 (P0DOL6; by similarity)
- Variola virus (isolate Human/India/Ind3/1967) (VARV) (Smallpox virus): OPG072, Probable FAD-linked sulfhydryl oxidase OPG072 (P0DOL5; by similarity)
- Xenopus laevis (African clawed frog): qsox2, Sulfhydryl oxidase 2 (Q6AX23; by similarity); ero1a, ERO1-like protein alpha (Q6DD71; physiological direction left-to-right; by similarity)
- Xenopus tropicalis (Western clawed frog) (Silurana tropicalis): ero1a, ERO1-like protein alpha (B1H1F9; physiological direction left-to-right; by similarity)

Literature: PMID:17944490, PMID:13549489, PMID:19498160, PMID:7397095, PMID:11584268, PMID:16407158, PMID:13863296, PMID:17972915, PMID:15683237, PMID:3427078, PMID:8940019
